Curated chemical-gene interactions, Comparative Toxicogenomics Database (part 43 of 110)
Organism: Homo sapiens

- [NOG protein co-treated with Valproic Acid co-treated with the compound co-treated with 4-(5-benzo(1,3)dioxol-5-yl-4-pyridin-2-yl-1H-imidazol-2-yl)benzamide] results in increased expression of HSD11B2 mRNA (PMID 27188386)
- [NOG protein co-treated with Valproic Acid co-treated with the compound co-treated with 4-(5-benzo(1,3)dioxol-5-yl-4-pyridin-2-yl-1H-imidazol-2-yl)benzamide] results in decreased expression of HSD17B12 mRNA (PMID 27188386)
- [NOG protein co-treated with Phenylmercuric Acetate co-treated with the compound co-treated with 4-(5-benzo(1,3)dioxol-5-yl-4-pyridin-2-yl-1H-imidazol-2-yl)benzamide] results in decreased expression of HSD17B6 mRNA (PMID 27188386)
- [NOG protein co-treated with trichostatin A co-treated with the compound co-treated with 4-(5-benzo(1,3)dioxol-5-yl-4-pyridin-2-yl-1H-imidazol-2-yl)benzamide] results in increased expression of HSD17B6 mRNA (PMID 27188386)
- [NOG protein co-treated with Vorinostat co-treated with the compound co-treated with 4-(5-benzo(1,3)dioxol-5-yl-4-pyridin-2-yl-1H-imidazol-2-yl)benzamide] results in increased expression of HSD17B6 mRNA (PMID 27188386)
- [NOG protein co-treated with mercuric bromide co-treated with the compound co-treated with 4-(5-benzo(1,3)dioxol-5-yl-4-pyridin-2-yl-1H-imidazol-2-yl)benzamide] results in decreased expression of HSD17B8 mRNA (PMID 27188386)
- [NOG protein co-treated with p-Chloromercuribenzoic Acid co-treated with the compound co-treated with 4-(5-benzo(1,3)dioxol-5-yl-4-pyridin-2-yl-1H-imidazol-2-yl)benzamide] results in decreased expression of HSD17B8 mRNA (PMID 27188386)
- [NOG protein co-treated with Phenylmercuric Acetate co-treated with the compound co-treated with 4-(5-benzo(1,3)dioxol-5-yl-4-pyridin-2-yl-1H-imidazol-2-yl)benzamide] results in decreased expression of HSD17B8 mRNA (PMID 27188386)
- [NOG protein co-treated with entinostat co-treated with the compound co-treated with 4-(5-benzo(1,3)dioxol-5-yl-4-pyridin-2-yl-1H-imidazol-2-yl)benzamide] results in decreased expression of HSF2 mRNA (PMID 27188386)
- [NOG protein co-treated with Phenylmercuric Acetate co-treated with the compound co-treated with 4-(5-benzo(1,3)dioxol-5-yl-4-pyridin-2-yl-1H-imidazol-2-yl)benzamide] results in decreased expression of HSF2 mRNA (PMID 27188386)
- [NOG protein co-treated with trichostatin A co-treated with the compound co-treated with 4-(5-benzo(1,3)dioxol-5-yl-4-pyridin-2-yl-1H-imidazol-2-yl)benzamide] results in decreased expression of HSF2 mRNA (PMID 27188386)
- [NOG protein co-treated with entinostat co-treated with the compound co-treated with 4-(5-benzo(1,3)dioxol-5-yl-4-pyridin-2-yl-1H-imidazol-2-yl)benzamide] results in increased expression of HSPA12A mRNA (PMID 27188386)
- [NOG protein co-treated with p-Chloromercuribenzoic Acid co-treated with the compound co-treated with 4-(5-benzo(1,3)dioxol-5-yl-4-pyridin-2-yl-1H-imidazol-2-yl)benzamide] results in increased expression of HSPA12A mRNA (PMID 27188386)
- [NOG protein co-treated with Valproic Acid co-treated with the compound co-treated with 4-(5-benzo(1,3)dioxol-5-yl-4-pyridin-2-yl-1H-imidazol-2-yl)benzamide] results in increased expression of HSPA12A mRNA (PMID 27188386)
- [NOG protein co-treated with entinostat co-treated with the compound co-treated with 4-(5-benzo(1,3)dioxol-5-yl-4-pyridin-2-yl-1H-imidazol-2-yl)benzamide] results in increased expression of HSPA12B mRNA (PMID 27188386)
- [NOG protein co-treated with p-Chloromercuribenzoic Acid co-treated with the compound co-treated with 4-(5-benzo(1,3)dioxol-5-yl-4-pyridin-2-yl-1H-imidazol-2-yl)benzamide] results in increased expression of HSPA1A mRNA (PMID 27188386)
- [NOG protein co-treated with p-Chloromercuribenzoic Acid co-treated with the compound co-treated with 4-(5-benzo(1,3)dioxol-5-yl-4-pyridin-2-yl-1H-imidazol-2-yl)benzamide] results in increased expression of HSPA1L mRNA (PMID 27188386)
- [NOG protein co-treated with entinostat co-treated with the compound co-treated with 4-(5-benzo(1,3)dioxol-5-yl-4-pyridin-2-yl-1H-imidazol-2-yl)benzamide] results in increased expression of HSPA2 mRNA (PMID 27188386)
- [NOG protein co-treated with Valproic Acid co-treated with the compound co-treated with 4-(5-benzo(1,3)dioxol-5-yl-4-pyridin-2-yl-1H-imidazol-2-yl)benzamide] results in increased expression of HSPA2 mRNA (PMID 27188386)
- [NOG protein co-treated with methylmercuric chloride co-treated with the compound co-treated with 4-(5-benzo(1,3)dioxol-5-yl-4-pyridin-2-yl-1H-imidazol-2-yl)benzamide] results in increased expression of HSPA4 mRNA (PMID 27188386)
- [NOG protein co-treated with entinostat co-treated with the compound co-treated with 4-(5-benzo(1,3)dioxol-5-yl-4-pyridin-2-yl-1H-imidazol-2-yl)benzamide] results in increased expression of HSPA4L mRNA (PMID 27188386)
- [NOG protein co-treated with mercuric bromide co-treated with the compound co-treated with 4-(5-benzo(1,3)dioxol-5-yl-4-pyridin-2-yl-1H-imidazol-2-yl)benzamide] results in increased expression of HSPA4L mRNA (PMID 27188386)
- [NOG protein co-treated with Panobinostat co-treated with the compound co-treated with 4-(5-benzo(1,3)dioxol-5-yl-4-pyridin-2-yl-1H-imidazol-2-yl)benzamide] results in increased expression of HSPA4L mRNA (PMID 27188386)
- [NOG protein co-treated with p-Chloromercuribenzoic Acid co-treated with the compound co-treated with 4-(5-benzo(1,3)dioxol-5-yl-4-pyridin-2-yl-1H-imidazol-2-yl)benzamide] results in increased expression of HSPA4L mRNA (PMID 27188386)
- [NOG protein co-treated with Phenylmercuric Acetate co-treated with the compound co-treated with 4-(5-benzo(1,3)dioxol-5-yl-4-pyridin-2-yl-1H-imidazol-2-yl)benzamide] results in increased expression of HSPA4L mRNA (PMID 27188386)
- [NOG protein co-treated with trichostatin A co-treated with the compound co-treated with 4-(5-benzo(1,3)dioxol-5-yl-4-pyridin-2-yl-1H-imidazol-2-yl)benzamide] results in increased expression of HSPA4L mRNA (PMID 27188386)
- [NOG protein co-treated with Valproic Acid co-treated with the compound co-treated with 4-(5-benzo(1,3)dioxol-5-yl-4-pyridin-2-yl-1H-imidazol-2-yl)benzamide] results in increased expression of HSPA4L mRNA (PMID 27188386)
- [NOG protein co-treated with p-Chloromercuribenzoic Acid co-treated with the compound co-treated with 4-(5-benzo(1,3)dioxol-5-yl-4-pyridin-2-yl-1H-imidazol-2-yl)benzamide] results in increased expression of HSPA6 mRNA (PMID 27188386)
- [NOG protein co-treated with entinostat co-treated with the compound co-treated with 4-(5-benzo(1,3)dioxol-5-yl-4-pyridin-2-yl-1H-imidazol-2-yl)benzamide] results in increased expression of HSPA9 mRNA (PMID 27188386)
- [NOG protein co-treated with Valproic Acid co-treated with the compound co-treated with 4-(5-benzo(1,3)dioxol-5-yl-4-pyridin-2-yl-1H-imidazol-2-yl)benzamide] results in increased expression of HSPA9 mRNA (PMID 27188386)
- [NOG protein co-treated with entinostat co-treated with the compound co-treated with 4-(5-benzo(1,3)dioxol-5-yl-4-pyridin-2-yl-1H-imidazol-2-yl)benzamide] results in increased expression of HSPB8 mRNA (PMID 27188386)
- [NOG protein co-treated with mercuric bromide co-treated with the compound co-treated with 4-(5-benzo(1,3)dioxol-5-yl-4-pyridin-2-yl-1H-imidazol-2-yl)benzamide] results in increased expression of HSPB8 mRNA (PMID 27188386)
- [NOG protein co-treated with Phenylmercuric Acetate co-treated with the compound co-treated with 4-(5-benzo(1,3)dioxol-5-yl-4-pyridin-2-yl-1H-imidazol-2-yl)benzamide] results in increased expression of HSPB8 mRNA (PMID 27188386)
- [NOG protein co-treated with Valproic Acid co-treated with the compound co-treated with 4-(5-benzo(1,3)dioxol-5-yl-4-pyridin-2-yl-1H-imidazol-2-yl)benzamide] results in increased expression of HSPB8 mRNA (PMID 27188386)
- [NOG protein co-treated with p-Chloromercuribenzoic Acid co-treated with the compound co-treated with 4-(5-benzo(1,3)dioxol-5-yl-4-pyridin-2-yl-1H-imidazol-2-yl)benzamide] results in increased expression of HSPD1 mRNA (PMID 27188386)
- [NOG protein co-treated with trichostatin A co-treated with the compound co-treated with 4-(5-benzo(1,3)dioxol-5-yl-4-pyridin-2-yl-1H-imidazol-2-yl)benzamide] results in increased expression of HSPG2 mRNA (PMID 27188386)
- [NOG protein co-treated with mercuric bromide co-treated with the compound co-treated with 4-(5-benzo(1,3)dioxol-5-yl-4-pyridin-2-yl-1H-imidazol-2-yl)benzamide] results in increased expression of HSPH1 mRNA (PMID 27188386)
- [NOG protein co-treated with methylmercuric chloride co-treated with the compound co-treated with 4-(5-benzo(1,3)dioxol-5-yl-4-pyridin-2-yl-1H-imidazol-2-yl)benzamide] results in increased expression of HSPH1 mRNA (PMID 27188386)
- [NOG protein co-treated with p-Chloromercuribenzoic Acid co-treated with the compound co-treated with 4-(5-benzo(1,3)dioxol-5-yl-4-pyridin-2-yl-1H-imidazol-2-yl)benzamide] results in increased expression of HSPH1 mRNA (PMID 27188386)
- [NOG protein co-treated with entinostat co-treated with the compound co-treated with 4-(5-benzo(1,3)dioxol-5-yl-4-pyridin-2-yl-1H-imidazol-2-yl)benzamide] results in decreased expression of HTATIP2 mRNA (PMID 27188386)
- [NOG protein co-treated with mercuric bromide co-treated with the compound co-treated with 4-(5-benzo(1,3)dioxol-5-yl-4-pyridin-2-yl-1H-imidazol-2-yl)benzamide] results in increased expression of HTATIP2 mRNA (PMID 27188386)
- [NOG protein co-treated with methylmercuric chloride co-treated with the compound co-treated with 4-(5-benzo(1,3)dioxol-5-yl-4-pyridin-2-yl-1H-imidazol-2-yl)benzamide] results in increased expression of HTATIP2 mRNA (PMID 27188386)
- [NOG protein co-treated with p-Chloromercuribenzoic Acid co-treated with the compound co-treated with 4-(5-benzo(1,3)dioxol-5-yl-4-pyridin-2-yl-1H-imidazol-2-yl)benzamide] results in increased expression of HTATIP2 mRNA (PMID 27188386)
- [NOG protein co-treated with Phenylmercuric Acetate co-treated with the compound co-treated with 4-(5-benzo(1,3)dioxol-5-yl-4-pyridin-2-yl-1H-imidazol-2-yl)benzamide] results in increased expression of HTATIP2 mRNA (PMID 27188386)
- [NOG protein co-treated with trichostatin A co-treated with the compound co-treated with 4-(5-benzo(1,3)dioxol-5-yl-4-pyridin-2-yl-1H-imidazol-2-yl)benzamide] results in decreased expression of HTATSF1 mRNA (PMID 27188386)
- [NOG protein co-treated with Phenylmercuric Acetate co-treated with the compound co-treated with 4-(5-benzo(1,3)dioxol-5-yl-4-pyridin-2-yl-1H-imidazol-2-yl)benzamide] results in decreased expression of HTR2C mRNA (PMID 27188386)
- [NOG protein co-treated with entinostat co-treated with the compound co-treated with 4-(5-benzo(1,3)dioxol-5-yl-4-pyridin-2-yl-1H-imidazol-2-yl)benzamide] results in increased expression of HTR3A mRNA (PMID 27188386)
- [NOG protein co-treated with mercuric bromide co-treated with the compound co-treated with 4-(5-benzo(1,3)dioxol-5-yl-4-pyridin-2-yl-1H-imidazol-2-yl)benzamide] results in decreased expression of HTRA1 mRNA (PMID 27188386)
- [NOG protein co-treated with p-Chloromercuribenzoic Acid co-treated with the compound co-treated with 4-(5-benzo(1,3)dioxol-5-yl-4-pyridin-2-yl-1H-imidazol-2-yl)benzamide] results in decreased expression of HTRA1 mRNA (PMID 27188386)
- [NOG protein co-treated with Phenylmercuric Acetate co-treated with the compound co-treated with 4-(5-benzo(1,3)dioxol-5-yl-4-pyridin-2-yl-1H-imidazol-2-yl)benzamide] results in decreased expression of HTRA1 mRNA (PMID 27188386)
- [NOG protein co-treated with Valproic Acid co-treated with the compound co-treated with 4-(5-benzo(1,3)dioxol-5-yl-4-pyridin-2-yl-1H-imidazol-2-yl)benzamide] results in decreased expression of HTRA3 mRNA (PMID 27188386)
- [NOG protein co-treated with p-Chloromercuribenzoic Acid co-treated with the compound co-treated with 4-(5-benzo(1,3)dioxol-5-yl-4-pyridin-2-yl-1H-imidazol-2-yl)benzamide] results in decreased expression of HYCC1 mRNA (PMID 27188386)
- [NOG protein co-treated with trichostatin A co-treated with the compound co-treated with 4-(5-benzo(1,3)dioxol-5-yl-4-pyridin-2-yl-1H-imidazol-2-yl)benzamide] results in decreased expression of HYMAI mRNA (PMID 27188386)
- [NOG protein co-treated with Valproic Acid co-treated with the compound co-treated with 4-(5-benzo(1,3)dioxol-5-yl-4-pyridin-2-yl-1H-imidazol-2-yl)benzamide] results in increased expression of ICA1 mRNA (PMID 27188386)
- [NOG protein co-treated with methylmercuric chloride co-treated with the compound co-treated with 4-(5-benzo(1,3)dioxol-5-yl-4-pyridin-2-yl-1H-imidazol-2-yl)benzamide] results in decreased expression of ICA1L mRNA (PMID 27188386)
- [NOG protein co-treated with entinostat co-treated with the compound co-treated with 4-(5-benzo(1,3)dioxol-5-yl-4-pyridin-2-yl-1H-imidazol-2-yl)benzamide] results in increased expression of ICAM1 mRNA (PMID 27188386)
- [NOG protein co-treated with Panobinostat co-treated with the compound co-treated with 4-(5-benzo(1,3)dioxol-5-yl-4-pyridin-2-yl-1H-imidazol-2-yl)benzamide] results in increased expression of ICAM1 mRNA (PMID 27188386)
- [NOG protein co-treated with p-Chloromercuribenzoic Acid co-treated with the compound co-treated with 4-(5-benzo(1,3)dioxol-5-yl-4-pyridin-2-yl-1H-imidazol-2-yl)benzamide] results in increased expression of ICAM1 mRNA (PMID 27188386)
- [NOG protein co-treated with entinostat co-treated with the compound co-treated with 4-(5-benzo(1,3)dioxol-5-yl-4-pyridin-2-yl-1H-imidazol-2-yl)benzamide] results in increased expression of ICAM3 mRNA (PMID 27188386)
- [NOG protein co-treated with Panobinostat co-treated with the compound co-treated with 4-(5-benzo(1,3)dioxol-5-yl-4-pyridin-2-yl-1H-imidazol-2-yl)benzamide] results in increased expression of ICAM3 mRNA (PMID 27188386)
- [NOG protein co-treated with Phenylmercuric Acetate co-treated with the compound co-treated with 4-(5-benzo(1,3)dioxol-5-yl-4-pyridin-2-yl-1H-imidazol-2-yl)benzamide] results in increased expression of ICAM3 mRNA (PMID 27188386)
- [NOG protein co-treated with Valproic Acid co-treated with the compound co-treated with 4-(5-benzo(1,3)dioxol-5-yl-4-pyridin-2-yl-1H-imidazol-2-yl)benzamide] results in increased expression of ICAM3 mRNA (PMID 27188386)
- [NOG protein co-treated with Vorinostat co-treated with the compound co-treated with 4-(5-benzo(1,3)dioxol-5-yl-4-pyridin-2-yl-1H-imidazol-2-yl)benzamide] results in increased expression of ICAM3 mRNA (PMID 27188386)
- [NOG protein co-treated with entinostat co-treated with the compound co-treated with 4-(5-benzo(1,3)dioxol-5-yl-4-pyridin-2-yl-1H-imidazol-2-yl)benzamide] results in increased expression of ICAM4 mRNA (PMID 27188386)
- [NOG protein co-treated with p-Chloromercuribenzoic Acid co-treated with the compound co-treated with 4-(5-benzo(1,3)dioxol-5-yl-4-pyridin-2-yl-1H-imidazol-2-yl)benzamide] results in decreased expression of ICE2 mRNA (PMID 27188386)
- [NOG protein co-treated with Phenylmercuric Acetate co-treated with the compound co-treated with 4-(5-benzo(1,3)dioxol-5-yl-4-pyridin-2-yl-1H-imidazol-2-yl)benzamide] results in decreased expression of ICE2 mRNA (PMID 27188386)
- [NOG protein co-treated with Valproic Acid co-treated with the compound co-treated with 4-(5-benzo(1,3)dioxol-5-yl-4-pyridin-2-yl-1H-imidazol-2-yl)benzamide] results in decreased expression of ICE2 mRNA (PMID 27188386)
- [NOG protein co-treated with entinostat co-treated with the compound co-treated with 4-(5-benzo(1,3)dioxol-5-yl-4-pyridin-2-yl-1H-imidazol-2-yl)benzamide] results in increased expression of ICMT-DT mRNA (PMID 27188386)
- [NOG protein co-treated with p-Chloromercuribenzoic Acid co-treated with the compound co-treated with 4-(5-benzo(1,3)dioxol-5-yl-4-pyridin-2-yl-1H-imidazol-2-yl)benzamide] results in increased expression of ICOSLG mRNA (PMID 27188386)
- [NOG protein co-treated with mercuric bromide co-treated with the compound co-treated with 4-(5-benzo(1,3)dioxol-5-yl-4-pyridin-2-yl-1H-imidazol-2-yl)benzamide] results in increased expression of ID1 mRNA (PMID 27188386)
- [NOG protein co-treated with methylmercuric chloride co-treated with the compound co-treated with 4-(5-benzo(1,3)dioxol-5-yl-4-pyridin-2-yl-1H-imidazol-2-yl)benzamide] results in increased expression of ID1 mRNA (PMID 27188386)
- [NOG protein co-treated with p-Chloromercuribenzoic Acid co-treated with the compound co-treated with 4-(5-benzo(1,3)dioxol-5-yl-4-pyridin-2-yl-1H-imidazol-2-yl)benzamide] results in increased expression of ID1 mRNA (PMID 27188386)
- [NOG protein co-treated with Phenylmercuric Acetate co-treated with the compound co-treated with 4-(5-benzo(1,3)dioxol-5-yl-4-pyridin-2-yl-1H-imidazol-2-yl)benzamide] results in increased expression of ID1 mRNA (PMID 27188386)
- [NOG protein co-treated with Valproic Acid co-treated with the compound co-treated with 4-(5-benzo(1,3)dioxol-5-yl-4-pyridin-2-yl-1H-imidazol-2-yl)benzamide] results in increased expression of ID2 mRNA (PMID 27188386)
- [NOG protein co-treated with belinostat co-treated with the compound co-treated with 4-(5-benzo(1,3)dioxol-5-yl-4-pyridin-2-yl-1H-imidazol-2-yl)benzamide] results in increased expression of ID4 mRNA (PMID 27188386)
- [NOG protein co-treated with Panobinostat co-treated with the compound co-treated with 4-(5-benzo(1,3)dioxol-5-yl-4-pyridin-2-yl-1H-imidazol-2-yl)benzamide] results in increased expression of ID4 mRNA (PMID 27188386)
- [NOG protein co-treated with Phenylmercuric Acetate co-treated with the compound co-treated with 4-(5-benzo(1,3)dioxol-5-yl-4-pyridin-2-yl-1H-imidazol-2-yl)benzamide] results in increased expression of ID4 mRNA (PMID 27188386)
- [NOG protein co-treated with Valproic Acid co-treated with the compound co-treated with 4-(5-benzo(1,3)dioxol-5-yl-4-pyridin-2-yl-1H-imidazol-2-yl)benzamide] results in increased expression of ID4 mRNA (PMID 27188386)
- [NOG protein co-treated with belinostat co-treated with the compound co-treated with 4-(5-benzo(1,3)dioxol-5-yl-4-pyridin-2-yl-1H-imidazol-2-yl)benzamide] results in increased expression of IDH3A mRNA (PMID 27188386)
- [NOG protein co-treated with entinostat co-treated with the compound co-treated with 4-(5-benzo(1,3)dioxol-5-yl-4-pyridin-2-yl-1H-imidazol-2-yl)benzamide] results in increased expression of IDH3A mRNA (PMID 27188386)
- [NOG protein co-treated with mercuric bromide co-treated with the compound co-treated with 4-(5-benzo(1,3)dioxol-5-yl-4-pyridin-2-yl-1H-imidazol-2-yl)benzamide] results in increased expression of IDH3A mRNA (PMID 27188386)
- [NOG protein co-treated with Panobinostat co-treated with the compound co-treated with 4-(5-benzo(1,3)dioxol-5-yl-4-pyridin-2-yl-1H-imidazol-2-yl)benzamide] results in increased expression of IDH3A mRNA (PMID 27188386)
- [NOG protein co-treated with Phenylmercuric Acetate co-treated with the compound co-treated with 4-(5-benzo(1,3)dioxol-5-yl-4-pyridin-2-yl-1H-imidazol-2-yl)benzamide] results in increased expression of IDH3A mRNA (PMID 27188386)
- [NOG protein co-treated with Valproic Acid co-treated with the compound co-treated with 4-(5-benzo(1,3)dioxol-5-yl-4-pyridin-2-yl-1H-imidazol-2-yl)benzamide] results in increased expression of IDH3A mRNA (PMID 27188386)
- [NOG protein co-treated with belinostat co-treated with the compound co-treated with 4-(5-benzo(1,3)dioxol-5-yl-4-pyridin-2-yl-1H-imidazol-2-yl)benzamide] results in increased expression of IDO1 mRNA (PMID 27188386)
- [NOG protein co-treated with entinostat co-treated with the compound co-treated with 4-(5-benzo(1,3)dioxol-5-yl-4-pyridin-2-yl-1H-imidazol-2-yl)benzamide] results in increased expression of IDO1 mRNA (PMID 27188386)
- [NOG protein co-treated with mercuric bromide co-treated with the compound co-treated with 4-(5-benzo(1,3)dioxol-5-yl-4-pyridin-2-yl-1H-imidazol-2-yl)benzamide] results in increased expression of IDS mRNA (PMID 27188386)
- [NOG protein co-treated with methylmercuric chloride co-treated with the compound co-treated with 4-(5-benzo(1,3)dioxol-5-yl-4-pyridin-2-yl-1H-imidazol-2-yl)benzamide] results in increased expression of IDS mRNA (PMID 27188386)
- [NOG protein co-treated with Phenylmercuric Acetate co-treated with the compound co-treated with 4-(5-benzo(1,3)dioxol-5-yl-4-pyridin-2-yl-1H-imidazol-2-yl)benzamide] results in increased expression of IDS mRNA (PMID 27188386)
- [NOG protein co-treated with trichostatin A co-treated with the compound co-treated with 4-(5-benzo(1,3)dioxol-5-yl-4-pyridin-2-yl-1H-imidazol-2-yl)benzamide] results in increased expression of IDS mRNA (PMID 27188386)
- [NOG protein co-treated with Valproic Acid co-treated with the compound co-treated with 4-(5-benzo(1,3)dioxol-5-yl-4-pyridin-2-yl-1H-imidazol-2-yl)benzamide] results in increased expression of IDS mRNA (PMID 27188386)
- [NOG protein co-treated with p-Chloromercuribenzoic Acid co-treated with the compound co-treated with 4-(5-benzo(1,3)dioxol-5-yl-4-pyridin-2-yl-1H-imidazol-2-yl)benzamide] results in increased expression of IER2 mRNA (PMID 27188386)
- [NOG protein co-treated with mercuric bromide co-treated with the compound co-treated with 4-(5-benzo(1,3)dioxol-5-yl-4-pyridin-2-yl-1H-imidazol-2-yl)benzamide] results in increased expression of IER3 mRNA (PMID 27188386)
- [NOG protein co-treated with methylmercuric chloride co-treated with the compound co-treated with 4-(5-benzo(1,3)dioxol-5-yl-4-pyridin-2-yl-1H-imidazol-2-yl)benzamide] results in increased expression of IER3 mRNA (PMID 27188386)
- [NOG protein co-treated with Panobinostat co-treated with the compound co-treated with 4-(5-benzo(1,3)dioxol-5-yl-4-pyridin-2-yl-1H-imidazol-2-yl)benzamide] results in increased expression of IER3 mRNA (PMID 27188386)
- [NOG protein co-treated with p-Chloromercuribenzoic Acid co-treated with the compound co-treated with 4-(5-benzo(1,3)dioxol-5-yl-4-pyridin-2-yl-1H-imidazol-2-yl)benzamide] results in increased expression of IER3 mRNA (PMID 27188386)
- [NOG protein co-treated with Phenylmercuric Acetate co-treated with the compound co-treated with 4-(5-benzo(1,3)dioxol-5-yl-4-pyridin-2-yl-1H-imidazol-2-yl)benzamide] results in increased expression of IER3 mRNA (PMID 27188386)
- [NOG protein co-treated with trichostatin A co-treated with the compound co-treated with 4-(5-benzo(1,3)dioxol-5-yl-4-pyridin-2-yl-1H-imidazol-2-yl)benzamide] results in increased expression of IER3 mRNA (PMID 27188386)
- [NOG protein co-treated with Vorinostat co-treated with the compound co-treated with 4-(5-benzo(1,3)dioxol-5-yl-4-pyridin-2-yl-1H-imidazol-2-yl)benzamide] results in increased expression of IER3 mRNA (PMID 27188386)
- [NOG protein co-treated with trichostatin A co-treated with the compound co-treated with 4-(5-benzo(1,3)dioxol-5-yl-4-pyridin-2-yl-1H-imidazol-2-yl)benzamide] results in increased expression of IER5 mRNA (PMID 27188386)
- [NOG protein co-treated with Phenylmercuric Acetate co-treated with the compound co-treated with 4-(5-benzo(1,3)dioxol-5-yl-4-pyridin-2-yl-1H-imidazol-2-yl)benzamide] results in increased expression of IER5L mRNA (PMID 27188386)
- [NOG protein co-treated with Phenylmercuric Acetate co-treated with the compound co-treated with 4-(5-benzo(1,3)dioxol-5-yl-4-pyridin-2-yl-1H-imidazol-2-yl)benzamide] results in increased expression of IFFO2 mRNA (PMID 27188386)
- [NOG protein co-treated with belinostat co-treated with the compound co-treated with 4-(5-benzo(1,3)dioxol-5-yl-4-pyridin-2-yl-1H-imidazol-2-yl)benzamide] results in increased expression of IFI16 mRNA (PMID 27188386)
- [NOG protein co-treated with mercuric bromide co-treated with the compound co-treated with 4-(5-benzo(1,3)dioxol-5-yl-4-pyridin-2-yl-1H-imidazol-2-yl)benzamide] results in increased expression of IFI16 mRNA (PMID 27188386)
- [NOG protein co-treated with methylmercuric chloride co-treated with the compound co-treated with 4-(5-benzo(1,3)dioxol-5-yl-4-pyridin-2-yl-1H-imidazol-2-yl)benzamide] results in decreased expression of IFI16 mRNA (PMID 27188386)
- [NOG protein co-treated with Panobinostat co-treated with the compound co-treated with 4-(5-benzo(1,3)dioxol-5-yl-4-pyridin-2-yl-1H-imidazol-2-yl)benzamide] results in increased expression of IFI16 mRNA (PMID 27188386)
- [NOG protein co-treated with Phenylmercuric Acetate co-treated with the compound co-treated with 4-(5-benzo(1,3)dioxol-5-yl-4-pyridin-2-yl-1H-imidazol-2-yl)benzamide] results in increased expression of IFI16 mRNA (PMID 27188386)
- [NOG protein co-treated with trichostatin A co-treated with the compound co-treated with 4-(5-benzo(1,3)dioxol-5-yl-4-pyridin-2-yl-1H-imidazol-2-yl)benzamide] results in increased expression of IFI16 mRNA (PMID 27188386)
- [NOG protein co-treated with Vorinostat co-treated with the compound co-treated with 4-(5-benzo(1,3)dioxol-5-yl-4-pyridin-2-yl-1H-imidazol-2-yl)benzamide] results in increased expression of IFI16 mRNA (PMID 27188386)
- [NOG protein co-treated with entinostat co-treated with the compound co-treated with 4-(5-benzo(1,3)dioxol-5-yl-4-pyridin-2-yl-1H-imidazol-2-yl)benzamide] results in increased expression of IFI30 mRNA (PMID 27188386)
- [NOG protein co-treated with Panobinostat co-treated with the compound co-treated with 4-(5-benzo(1,3)dioxol-5-yl-4-pyridin-2-yl-1H-imidazol-2-yl)benzamide] results in increased expression of IFI30 mRNA (PMID 27188386)
- [NOG protein co-treated with Valproic Acid co-treated with the compound co-treated with 4-(5-benzo(1,3)dioxol-5-yl-4-pyridin-2-yl-1H-imidazol-2-yl)benzamide] results in increased expression of IFI30 mRNA (PMID 27188386)
- [NOG protein co-treated with Valproic Acid co-treated with the compound co-treated with 4-(5-benzo(1,3)dioxol-5-yl-4-pyridin-2-yl-1H-imidazol-2-yl)benzamide] results in increased expression of IFI44L mRNA (PMID 27188386)
- [NOG protein co-treated with trichostatin A co-treated with the compound co-treated with 4-(5-benzo(1,3)dioxol-5-yl-4-pyridin-2-yl-1H-imidazol-2-yl)benzamide] results in increased expression of IFI6 mRNA (PMID 27188386)
- [NOG protein co-treated with Valproic Acid co-treated with the compound co-treated with 4-(5-benzo(1,3)dioxol-5-yl-4-pyridin-2-yl-1H-imidazol-2-yl)benzamide] results in increased expression of IFI6 mRNA (PMID 27188386)
- [NOG protein co-treated with Vorinostat co-treated with the compound co-treated with 4-(5-benzo(1,3)dioxol-5-yl-4-pyridin-2-yl-1H-imidazol-2-yl)benzamide] results in increased expression of IFI6 mRNA (PMID 27188386)
- [NOG protein co-treated with Phenylmercuric Acetate co-treated with the compound co-treated with 4-(5-benzo(1,3)dioxol-5-yl-4-pyridin-2-yl-1H-imidazol-2-yl)benzamide] results in decreased expression of IFIT1 mRNA (PMID 27188386)
- [NOG protein co-treated with Phenylmercuric Acetate co-treated with the compound co-treated with 4-(5-benzo(1,3)dioxol-5-yl-4-pyridin-2-yl-1H-imidazol-2-yl)benzamide] results in increased expression of IFIT3 mRNA (PMID 27188386)
- [NOG protein co-treated with trichostatin A co-treated with the compound co-treated with 4-(5-benzo(1,3)dioxol-5-yl-4-pyridin-2-yl-1H-imidazol-2-yl)benzamide] results in increased expression of IFIT3 mRNA (PMID 27188386)
- [NOG protein co-treated with Valproic Acid co-treated with the compound co-treated with 4-(5-benzo(1,3)dioxol-5-yl-4-pyridin-2-yl-1H-imidazol-2-yl)benzamide] results in increased expression of IFIT5 mRNA (PMID 27188386)
- [NOG protein co-treated with belinostat co-treated with the compound co-treated with 4-(5-benzo(1,3)dioxol-5-yl-4-pyridin-2-yl-1H-imidazol-2-yl)benzamide] results in increased expression of IFITM1 mRNA (PMID 27188386)
- [NOG protein co-treated with entinostat co-treated with the compound co-treated with 4-(5-benzo(1,3)dioxol-5-yl-4-pyridin-2-yl-1H-imidazol-2-yl)benzamide] results in increased expression of IFITM1 mRNA (PMID 27188386)
- [NOG protein co-treated with Panobinostat co-treated with the compound co-treated with 4-(5-benzo(1,3)dioxol-5-yl-4-pyridin-2-yl-1H-imidazol-2-yl)benzamide] results in increased expression of IFITM1 mRNA (PMID 27188386)
- [NOG protein co-treated with Phenylmercuric Acetate co-treated with the compound co-treated with 4-(5-benzo(1,3)dioxol-5-yl-4-pyridin-2-yl-1H-imidazol-2-yl)benzamide] results in decreased expression of IFITM1 mRNA (PMID 27188386)
- [NOG protein co-treated with trichostatin A co-treated with the compound co-treated with 4-(5-benzo(1,3)dioxol-5-yl-4-pyridin-2-yl-1H-imidazol-2-yl)benzamide] results in increased expression of IFITM1 mRNA (PMID 27188386)
- [NOG protein co-treated with entinostat co-treated with the compound co-treated with 4-(5-benzo(1,3)dioxol-5-yl-4-pyridin-2-yl-1H-imidazol-2-yl)benzamide] results in increased expression of IFITM3 mRNA (PMID 27188386)
- [NOG protein co-treated with mercuric bromide co-treated with the compound co-treated with 4-(5-benzo(1,3)dioxol-5-yl-4-pyridin-2-yl-1H-imidazol-2-yl)benzamide] results in increased expression of IFRD1 mRNA (PMID 27188386)
- [NOG protein co-treated with p-Chloromercuribenzoic Acid co-treated with the compound co-treated with 4-(5-benzo(1,3)dioxol-5-yl-4-pyridin-2-yl-1H-imidazol-2-yl)benzamide] results in increased expression of IFRD1 mRNA (PMID 27188386)
- [NOG protein co-treated with Phenylmercuric Acetate co-treated with the compound co-treated with 4-(5-benzo(1,3)dioxol-5-yl-4-pyridin-2-yl-1H-imidazol-2-yl)benzamide] results in increased expression of IFRD1 mRNA (PMID 27188386)
- [NOG protein co-treated with Phenylmercuric Acetate co-treated with the compound co-treated with 4-(5-benzo(1,3)dioxol-5-yl-4-pyridin-2-yl-1H-imidazol-2-yl)benzamide] results in decreased expression of IFT140 mRNA (PMID 27188386)
- [NOG protein co-treated with Phenylmercuric Acetate co-treated with the compound co-treated with 4-(5-benzo(1,3)dioxol-5-yl-4-pyridin-2-yl-1H-imidazol-2-yl)benzamide] results in increased expression of IFT20 mRNA (PMID 27188386)
- [NOG protein co-treated with Panobinostat co-treated with the compound co-treated with 4-(5-benzo(1,3)dioxol-5-yl-4-pyridin-2-yl-1H-imidazol-2-yl)benzamide] results in decreased expression of IFT25 mRNA (PMID 27188386)

Compound: dorsomorphin (MeSH C516138)
